Pathway: L-arginine degradation via ADI pathway
Organism: Burkholderia cenocepacia (strain ATCC BAA-245 / DSM 16553 / LMG 16656 / NCTC 13227 / J2315 / CF5610) (Burkholderia cepacia (strain J2315))

Class: Amino-acid degradation

Sub-pathway: carbamoyl phosphate from L-arginine
Step 2 of 2: Ornithine carbamoyltransferase, gene arcB (BceJ2315_27050), UniProt B4E9G6, EC 2.1.3.3
  carbamoyl phosphate + L-ornithine = L-citrulline + phosphate + H(+) [RHEA:19513]
  Location: Cytoplasm
  Evidence for the pathway: by sequence model
